Phosphoserine aminotransferase (gene SERC, UniProt P23721, HMDBP12845); also called Phosphohydroxythreonine aminotransferase, PSAT

Organism: Escherichia coli K-12
EC: 2.6.1.52
Specific function: Catalyzes the reversible conversion of 3-phosphohydroxypyruvate to phosphoserine and of 3-hydroxy-2-oxo-4-phosphonooxybutanoate to phosphohydroxythreonine. Is involved in both pyridoxine and serine biosynthesis.
Domains: Aminotran_5 (PF00266)

Reactions:
reaction R04173 (experimental data)
O-Phospho-4-hydroxy-L-threonine + Oxoglutaric acid = 2-Oxo-3-hydroxy-4-phosphobutanoic acid + Glutamic acid (experimental data; R05085)

Pathways:
Biosynthesis of amino acids (map01230); Biosynthesis of cofactors (map01240); Biosynthesis of secondary metabolites (map01110); Carbon metabolism (map01200); Cysteine and methionine metabolism (map00270); Glycine, serine and threonine metabolism (map00260); L-serine biosynthesis; Methane metabolism (map00680); Microbial metabolism in diverse environments (map01120); pyridoxine 5'-phosphate biosynthesis; Vitamin B6 metabolism (map00750)

Associated metabolites:
D-Erythrose

Gene Ontology:
Biological process: lysine biosynthetic process via diaminopimelate and N-succinyl-2-amino-6-ketopimelate; L-serine biosynthetic process; pyridoxal phosphate biosynthetic process; pyridoxine biosynthetic process; L-serine metabolic process
Cellular component: cytoplasm; cytosol
Molecular function: O-phospho-L-serine:2-oxoglutarate aminotransferase activity; pyridoxal phosphate binding

References:
PMID 9278503, PMID 16738553, PMID 9298646, PMID 8905232, PMID 10024454, PMID 3518706, PMID 2682527, PMID 2121717, PMID 8706854